# Anaerobic infection
KEGG disease H01410
Category: Bacterial infectious disease

Anaerobic infections are common and some are serious with a high mortality rate. The clinically important anaerobes are several genera of Gram-negative rods (Bacteroides, Prevotella, Porphyromonas, Fusobacterium and Bilophila). Among the Gram-positive anaerobes, there are cocci (primarily Peptostreptococcus) and sporeforming (Clostridium) and non-sporeforming bacilli (especially Actinomyces and Propionibacterium). In terms of frequency, there are four major sites of anaerobic infection - pleuropulmonary, intra-abdominal, female genital tract, and skin and soft tissue infections (with or without involvement of underlying bone). Infectious diseases caused by these anaerobes include following symptoms, bacteremia, brain abscess, neck space infections and infections following head and neck surgery, chronic sinusitis and otitis media, dental and oral infections, pleuropulmonary infections, intra-abdominal infections, female genital tract infections, non-puerperal breast abscesses and diabetic foot ulcers.

## Drugs
Metronidazole

## Subgroups
Foodborne Clostridium perfringens intoxication
Gas gangrene
Botulism
Tetanus
Pseudomembranous colitis
Propionibacterium acnes infection
Acne vulgaris
Periodontal diseases
Acute necrotizing ulcerative gingivitis
Bacteroides infection

## Classification
Genome-based classification of infectious diseases > Bacterial infections > Infections caused by bacteria

## Comment
Infectious disease caused by Bacteroides spp., Prevotella spp., Porphyromonas spp., Porphyromonas spp., Fusobacterium spp., Peptostreptococcus spp., Clostridium spp., Bilophila spp. and Actinomyces spp..

## References
Finegold SM. Anaerobic infections in humans: an overview. Anaerobe 1:3-9 (1995) PMID:16887500 [description]
Goto T et al. Complete genome sequence of Finegoldia magna, an anaerobic opportunistic pathogen. DNA Res 15:39-47 (2008) PMID:18263572 [description]
